RAMP3: pathway-derived functional interactions
Reactome functional interaction network. Organism: Homo sapiens.

RAMP3 is acted on by [catalysis, same complex, shared input] GNAS, GNB1, GNG2.
RAMP3 is acted on by [catalysis, shared input] ADORA2B.
RAMP3 is functionally linked, without direction, to [same complex, shared input] ADM, ADM2, IAPP.
RAMP3 is functionally linked, without direction, to [same complex] CALCR, CALCRL.